Arhgap10 (MGI:MGI:1925764)
Organism: Mus musculus
Type: Gene Ontology causal activity model

Annotated activities:
- Arhgap10 has GTPase activator activity [direct assay: PMID 11238453]
- Arhgap10 acts causally upstream of or within cytoskeleton organization [mutant phenotype: PMID 11238453]
- Arhgap10 has protein binding; input Ptk2b [physical interaction: PMID 11238453]